Probable metabolic pathway for the biosynthesis of 3-methylbutanal from l-leucine degradation by B
One complete and three draft genome sequences of four Brochothrix thermosphacta strains, CD 337, TAP 175, BSAS1 3 and EBP 3070. Nassima Illikoud, et al. Stand Genomic Sci. 2018;13:22. PMC6180393, Fig. 5

Probable metabolic pathway for the biosynthesis of 3-methylbutanal from l-leucine degradation by B. thermosphacta. All the genes encoding the necessary enzymes for the direct (dark line) and the indirect (gray line) pathways were present. Alcohol dehydrogenase was also present. BCAA refrers to branched-chain amino acids. *The kdcA gene is fragmented in B. thermosphacta CD 337. The underlined gene bkdAB is fragmented in BSAS1 3
